BMT5 (SGD:S000001358)
GO-CAM causal activity model. Organism: Saccharomyces cerevisiae S288C.

Annotated activities:
- BMT5 has S-adenosylmethionine-dependent methyltransferase activity [PMID 21858014]
- BMT5 acts in rRNA base methylation [PMID 24335083]
- BMT5 has rRNA (uridine-N3-)-methyltransferase activity [PMID 24335083]
Other statements:
- BMT5 (located in nucleolus) [PMID 24335083]
- BMT5 (located in nucleus) [PMID 14562095]